Possible Homo sapiens genes, matched automatically to the figure's text: SAV1, MST1, MOB1B, MOB1A, RHO, LATS1, LATS2, YAP1, BMP4, DKK1, LRP6, LRP5

Caption: Crosstalk between canonical and alternative Wnt signalling and the Hippo pathway. 14-3-3, 14-3-3 protein; BMP4, bone morphogenetic protein 4; DKK1, dickkopf-1; Gα12/13, G12/G13 alpha subunits of heterotrimeric G proteins; LATS1/2, large tumour suppressor kinase 1/2; MOB1A/1B, MOB Kinase Activator 1A/1B; MST1, STE20-like protein kinase 1; RHO, RHO GTPase; ROR1/2, receptor tyrosine kinase-like orphan receptor 1/2; SAV1, salvador family WW domain containing protein 1.
Paper: Wnt, RSPO and Hippo Signalling in the Intestine and Intestinal Stem Cells. Vitezslav Kriz, et al. Genes (Basel). 2018 Jan;9(1):20. PMC5793173, Figure 3
Pathway figure: Crosstalk between canonical and alternative Wnt signalling and the Hippo pathway
